RHEA:68564: 6-methoxycoumarin + reduced [NADPH--hemoprotein reductase] + O2 = scopoletin + oxidized [NADPH--hemoprotein reductase] + H2O + H(+)

Left side:
- 6-methoxycoumarin: CHEBI:178005; formula C10H8O3, charge 0; SMILES COc1ccc2oc(=O)ccc2c1
- reduced [NADPH--hemoprotein reductase]: GENERIC:11964; reactive part FMNH2 (CHEBI:57618)
- O2 [dioxygen]: CHEBI:15379; formula O2, charge 0; SMILES O=O
Right side:
- scopoletin: CHEBI:17488; formula C10H8O4, charge 0; SMILES COc1cc2ccc(=O)oc2cc1O
- oxidized [NADPH--hemoprotein reductase]: GENERIC:11965; reactive part FMN (CHEBI:58210)
- H2O [water]: CHEBI:15377; formula H2O, charge 0; SMILES O
- H(+) [hydron]: CHEBI:15378; formula H, charge 1; SMILES [H+]
Reaction SMILES (left to right): COC1=C\C=C2\OC(=O)C=C\C2=C\1.CC1=C(C)C=C2C(=C1)NC1=C(NC(=O)NC1=O)N2C[C@H](O)[C@H](O)[C@H](O)COP(=O)([O-])[O-].O=O>>COC1=C(O)/C=C2/OC(=O)C=C/C2=C\1.CC1=C(C)C=C2C(=C1)/N=C1/C(=O)[N-]C(=O)N=C1N2C[C@H](O)[C@H](O)[C@H](O)COP(=O)([O-])[O-].[H]O[H].[H+]
Status: approved, chemically balanced.

Enzymes curated in Swiss-Prot (1 proteins, 1 organisms):
- Pastinaca sativa (Wild parsnip) (Anethum pastinaca): CYP71AZ4, Xanthotoxol synthase (A0A2Z5D854; physiological direction left-to-right; experimental; PMID:29971079)

Literature: PMID:29971079
